Reaction catalysed:
- a cis-3-alkyl-4-alkyloxetan-2-one = a cis-alkene + CO2
Rhea reactions: a cis-3-alkyl-4-alkyloxetan-2-one = a cis-alkene + CO2 (RHEA:18345)

Swiss-Prot proteins (2 in 2 organisms):
- Shewanella oneidensis (strain ATCC 700550 / JCM 31522 / CIP 106686 / LMG 19005 / NCIMB 14063 / MR-1): oleB (Q8EG65)
- Xanthomonas campestris pv. campestris (strain ATCC 33913 / DSM 3586 / NCPPB 528 / LMG 568 / P 25): oleB (Q8PDW8)

This is EC 4.1.1.114, cis-3-alkyl-4-alkyloxetan-2-one decarboxylase.
Class: Lyases (EC 4.-.-.-) > Carbon-carbon lyases (EC 4.1.-.-) > Carboxy-lyases (EC 4.1.1.-)
Comments:
- The enzyme, found in certain bacterial species, catalyzes the last step in a pathway for the production of olefins.
